MNXR120648: geranylgeranyl-diphosphate diphosphate-lyase (cyclizing, phomopsene-formimg)

Reaction: diphosphate (MNXM11) + phomopsene (MNXM165070) = (2E,6E,10E)-geranylgeranyl diphosphate (MNXM728266)
Mass and charge balanced.
Compounds:
- diphosphate (MNXM11; chebi:33019), HO7P2, charge -3, SMILES [H]OP(=O)([O-])OP(=O)([O-])[O-]
- phomopsene (MNXM165070; chebi:156237), C20H32, charge 0, SMILES CC1=C2CC[C@H](C)[C@]23C[C@@]2(C)CCC(C)(C)[C@H]2[C@@H]3CC1
- (2E,6E,10E)-geranylgeranyl diphosphate (MNXM728266; chebi:58756), C20H33O7P2, charge -3, SMILES CC(C)=CCC/C(C)=C/CC/C(C)=C/CC/C(C)=C/COP(=O)([O-])OP(=O)([O-])[O-]
EC numbers: 4.2.3; 4.2.3.222 (phomopsene synthase)

The same reaction in each source database:
- KEGG R13294 (geranylgeranyl-diphosphate diphosphate-lyase (cyclizing, phomopsene-formimg)): Geranylgeranyl diphosphate <=> Phomopsene + Diphosphate
- MetaCyc RXN-17085: geranylgeranyl diphosphate => phomopsene + diphosphate
- Rhea 64856: (2E,6E,10E)-geranylgeranyl diphosphate = phomopsene + diphosphate
- ModelSEED rxn45728: Geranylgeranyl diphosphate = PPi + H+ + phomopsene
